Reaction: D-Ribose 5-phosphate + Aminofructose 6-phosphate <-> D-Sedoheptulose 7-phosphate + Iminoerythrose 4-phosphate (SABIO-RK)